MNXR166230: cholesterol 24-hydroxylase

Reaction: reduced [NADPH--hemoprotein reductase] + cholesterol + O2 = oxidized [NADPH--hemoprotein reductase] + (24S)-hydroxycholesterol + H2O
Not balanced or not checked.
Compounds:
- reduced [NADPH--hemoprotein reductase] (MNXM1090405; rheaG:11964)
- cholesterol (MNXM726122; chebi:16113), C27H46O, charge 0, SMILES CC(C)CCC[C@@H](C)[C@H]1CC[C@H]2[C@@H]3CC=C4C[C@@H](O)CC[C@]4(C)[C@H]3CC[C@]12C
- O2 (MNXM735438; chebi:15379), O2, charge 0, SMILES O=O
- oxidized [NADPH--hemoprotein reductase] (MNXM1090406; rheaG:11965)
- (24S)-hydroxycholesterol (MNXM1103818; chebi:34310), C27H46O2, charge 0, SMILES CC(C)[C@@H](O)CC[C@@H](C)[C@H]1CC[C@H]2[C@@H]3CC=C4C[C@@H](O)CC[C@]4(C)[C@H]3CC[C@]12C
- H2O (WATER; mnx:WATER), H2O, charge 0, SMILES [H]O[H]
EC numbers: 1.14.14.25 (cholesterol 24-hydroxylase)

The same reaction in each source database:
- Rhea 22716: cholesterol + reduced [NADPH--hemoprotein reductase] + O2 = (24S)-hydroxycholesterol + oxidized [NADPH--hemoprotein reductase] + H2O + H(+)
